(9Z)-tricos-9-ene (cpd24260) in ModelSEED biochemistry

formula C23H46, charge 0, mass 322.0; SMILES CCCCCCCC/C=C\CCCCCCCCCCCCC; InChIKey IGOWHGRNPLFNDJ-ZPHPHTNESA-N

Synonyms: (9Z)-tricosene; (Z)-9-tricosene

MetaCyc CPD-14266

Formed in:
- NADPH + O2 + H+ + (15Z)-tetracos-15-enal => H2O + NADP + CO2 + (9Z)-tricos-9-ene (rxn23546, EC 4.1.99.-)
- O2 + Reduced flavin + (15Z)-tetracos-15-enal <=> H2O + CO2 + H+ + Flavin + (9Z)-tricos-9-ene (rxn45304)